Reaction: acetate (MNXM26) + a 6-(alpha-D-glucosaminyl)-1-phosphatidyl-1D-myo-inositol (MNXM728330) = a 6-(N-acetyl-alpha-D-glucosaminyl)-1-phosphatidyl-1D-myo-inositol (MNXM741479) + H2O (WATER)
Mass and charge balanced.
Compounds:
- acetate (MNXM26; chebi:30089), C2H3O2, charge -1, SMILES CC(=O)[O-]
- a 6-(alpha-D-glucosaminyl)-1-phosphatidyl-1D-myo-inositol (MNXM728330; metacycM:CPD-1113), C17H28NO17P*2, charge 0, SMILES [*]C(=O)OC[C@H](COP(=O)([O-])O[C@@H]1[C@H](O)[C@H](O)[C@@H](O)[C@H](O)[C@H]1O[C@H]1O[C@H](CO)[C@@H](O)[C@H](O)[C@H]1[NH3+])OC([*])=O
- a 6-(N-acetyl-alpha-D-glucosaminyl)-1-phosphatidyl-1D-myo-inositol (MNXM741479; metacycM:CPD-452), C19H29NO18P*2, charge -1, SMILES [*]C(=O)OC[C@H](COP(=O)([O-])O[C@@H]1[C@H](O)[C@H](O)[C@@H](O)[C@H](O)[C@H]1O[C@H]1O[C@H](CO)[C@@H](O)[C@H](O)[C@H]1NC(C)=O)OC([*])=O
- H2O (WATER; mnx:WATER), H2O, charge 0, SMILES [H]O[H]

The same reaction in each source database:
- MetaCyc: a 6-(N-acetyl-alpha-D-glucosaminyl)-1-phosphatidyl-1D-myo-inositol + H2O => a 6-(alpha-D-glucosaminyl)-1-phosphatidyl-1D-myo-inositol + acetate

Names: N-acetylglucosaminylphosphatidylinositol deacetylase
EC numbers: 3.5.1.89 (N-acetylglucosaminylphosphatidylinositol deacetylase)
Source identifiers: MetaCyc 3.1.1.69-RXN
MetaNetX MNXR152768
